Aldehyde-alcohol dehydrogenase (adhE, b1241, UniProt P0A9Q7); also called Alcohol dehydrogenase, ADH, Acetaldehyde dehydrogenase [acetylating], ACDH, Pyruvate-formate-lyase deactivase, PFL deactivase

Organism: Escherichia coli K-12 MG1655
EC: 1.2.1.10, 1.1.1.1
General function: Involved in oxidoreductase activity
Specific function: This enzyme has three activities:ADH, ACDH, and PFL- deactivase. In aerobic conditions it acts as a hydrogen peroxide scavenger. The PFL deactivase activity catalyzes the quenching of the pyruvate-formate-lyase catalyst in an iron, NAD, and CoA dependent reaction

Reactions:
Primary alcohol + NAD <=> Aldehyde + NADH + Hydrogen ion
Butanal + Coenzyme A + NAD <=> Butanoyl-CoA + NADH + Hydrogen ion
trans-3-Chloro-2-propene-1-ol + NAD <=> trans-3-Chloroallyl aldehyde + NADH + Hydrogen ion
cis-3-Chloro-2-propene-1-ol + NAD <=> cis-3-Chloroallyl aldehyde + NADH + Hydrogen ion
Primary alcohol + NAD + Secondary alcohol <=> Aldehyde + NADH + Hydrogen ion + Ketone

Metabolites:
(2-Naphthyl)methanol; 1-Hydroxymethylnaphthalene; 2-Naphthaldehyde; 3,4-Dihydroxyphenylglycol; Acetaldehyde; Acetyl-CoA; Aldehyde; Butanal; Butyryl-CoA; Coenzyme A; Ethanol; Hydrogen ion; NAD; NADH

Gene Ontology:
Function: acetaldehyde dehydrogenase (acetylating) activity; alcohol dehydrogenase (NAD) activity; binding; catalytic activity; cation binding; ion binding; metal ion binding; oxidoreductase activity; oxidoreductase activity, acting on CH-OH group of donors; oxidoreductase activity, acting on the aldehyde or oxo group of donors; oxidoreductase activity, acting on the aldehyde or oxo group of donors, NAD or NADP as acceptor; oxidoreductase activity, acting on the CH-OH group of donors, NAD or NADP as acceptor
Process: alcohol metabolic process; carbon utilization; metabolic process; oxidation reduction; small molecule metabolic process

References:
PMID 9278503, PMID 7773397, PMID 12783863, PMID 2695398, PMID 16738553, PMID 2015910, PMID 8905232, PMID 7521508, PMID 18723842